EIF4A2P4 (Homo sapiens): relations recorded in Comparative Toxicogenomics Database

EIF4A2P4 is affected by Arsenic Trioxide [PMID 25555879]; L-ascorbic acid [PMID 25555879]; chloropicrin [PMID 26352163, 28476498]; methylparaben [PMID 31745603].